Source: MetaCyc pathway diagram

Processes:
1. H+ + phosphoenolpyruvate <=> 3-phosphonopyruvate
   catalysed by: FrbD; phosphoenolpyruvate mutase (needs or is activated by Mg2+) (inhibited by nitrate, hydrogencarbonate, sulfite, oxalate); Ppm; Fom1; DhpE; RhiH; phosphoenolpyruvate mutase
2. 3-phosphonopyruvate + H+ => CO2 + phosphonoacetaldehyde
   catalysed by: Fom2; Ppd; phosphonopyruvate decarboxylase; DhpF; 3-phosphonopyruvate decarboxylase (RhiF, RhiE)
3. an aminated amino group donor + phosphonoacetaldehyde => a deaminated amino group donor + (2-aminoethyl)phosphonate

The pathway described above is: 2-aminoethylphosphonate biosynthesis

Identifier: PWY-6839
